# probable transcriptional regulator (PA1619)

Organism: Pseudomonas aeruginosa PAO1
Location: Cytoplasmic
General function: regulation of transcription, DNA-templated
Specific function: DNA binding, sequence-specific DNA binding, sequence-specific DNA binding transcription factor activity